Cyclopropanecarboxylate: biotransformation pathway (enviPath, EAWAG-BBD)

Cyclopropanecarboxylate, like other compounds containing cyclopropane ring, is a highly strained aliphatic compound. Cyclopropane rings can be found both in nature (e.g. in pyrethrins and hypoglycins), as well as in some synthetic compounds such as miticides, herbicides, and drugs ([http://www.ncbi.nlm.nih.gov/pubmed/14711645|Toraya, 2004]). The bacterium Rhodococcus rhodochrous can use cyclopropanecarboxylate as its sole source of carbon and energy. Cyclopropanecarboxylate is converted to 3-Hydroxybutyryl-CoA via cyclopropanecarboxyl-CoA. 3-Hydroxybutyryl-CoA is further consumed by the process of oxidative degradation. The cyclopropanecarboxylate ring opening reaction is still being researched and the enzyme for it is yet to be characterized. However [http://www.ncbi.nlm.nih.gov/pubmed/14711645|Toraya et al., (2004)] have shown that the enzyme acting on cyclopropanecarboxyl-CoA is inducible. Formation of an intermediate crotonyl-CoA is also proposed but no evidence is provided.